MNXR131094: UDP-N-acetylmuramoylpentapeptide-lysine N(6)-alanyltransferase

Reaction: UDP-N-acetylmuramoyl-L-alanyl-D-glutamyl-L-ornithyl-D-alanyl-D-alanine (MNXM163915) + L-Seryl-tRNA(Ser) (MNXM741351) = UDP-N-acetylmuramoyl-L-alanyl-D-glutamyl-N6-(L-seryl)-L-ornithyl-D- alanyl-D-alanine (MNXM169379) + a tRNAser (MNXM91028)
Not balanced or not checked.
Compounds:
- UDP-N-acetylmuramoyl-L-alanyl-D-glutamyl-L-ornithyl-D-alanyl-D-alanine (MNXM163915; sabiorkM:27400)
- L-Seryl-tRNA(Ser) (MNXM741351; sabiorkM:3868), C18H30NO18P2*3, charge 0, SMILES [*]C1OC(COP(=O)(O)OC2C(COP(=O)(O)OC3C(CO)OC([*])C3O)OC([*])C2O)C(OC(=O)C(N)CO)C1O
- UDP-N-acetylmuramoyl-L-alanyl-D-glutamyl-N6-(L-seryl)-L-ornithyl-D- alanyl-D-alanine (MNXM169379; sabiorkM:27399)
- a tRNAser (MNXM91028; metacycM:SER-tRNAs), C28H34N11O21P3*, charge -3, SMILES [*]OP(=O)([O-])OC[C@H]1O[C@@H](N2C=CC(N)=NC2=O)[C@H](O)[C@@H]1OP(=O)([O-])OC[C@H]1O[C@@H](N2C=CC(N)=NC2=O)[C@H](O)[C@@H]1OP(=O)([O-])OC[C@H]1O[C@@H](N2C=NC3=C(N)N=CN=C32)[C@H](O)[C@@H]1O
EC numbers: 2.3.2.10 (UDP-N-acetylmuramoylpentapeptide-lysine N(6)-alanyltransferase)

The same reaction in each source database:
- SABIO-RK 12120: L-Seryl-tRNA(Ser) + UDP-N-acetylmuramoyl-L-alanyl-D-glutamyl-L-ornithyl-D-alanyl-D-alanine = tRNA(Ser) + UDP-N-acetylmuramoyl-L-alanyl-D-glutamyl-N6-(L-seryl)-L-ornithyl-D- alanyl-D-alanine
